MNXR194200: reaction in the MetaNetX namespace

Reaction: S-adenosyl-L-homocysteine (MNXM1102167) + TAN-1612 (MNXM1371225) + H(+) (MNXM1) = S-adenosyl-L-methionine (MNXM1363767) + 2-acetyl-3,4a,8,10,11,12a-hexahydroxy-1,4,4a,5,12,12a-hexahydrotetracene-1,12-dione (MNXM748340)
Mass and charge balanced.
Compounds:
- S-adenosyl-L-homocysteine (MNXM1102167; chebi:57856), C14H20N6O5S, charge 0, SMILES NC1=NC=NC2=C1N=CN2[C@@H]1O[C@H](CSCC[C@H]([NH3+])C(=O)[O-])[C@@H](O)[C@H]1O
- TAN-1612 (MNXM1371225; chebi:146217), C21H17O9, charge -1, SMILES COC1=CC(O)=C2C(=C1)C=C1CC3(O)CC([O-])=C(C(C)=O)C(=O)C3(O)C(=O)C1=C2O
- H(+) (MNXM1; mnx:PROTON), H, charge 1, SMILES [H+]
- S-adenosyl-L-methionine (MNXM1363767; chebi:59789), C15H23N6O5S, charge 1, SMILES C[S+](CC[C@H]([NH3+])C(=O)[O-])C[C@H]1O[C@@H](N2C=NC3=C2N=CN=C3N)[C@H](O)[C@@H]1O
- 2-acetyl-3,4a,8,10,11,12a-hexahydroxy-1,4,4a,5,12,12a-hexahydrotetracene-1,12-dione (MNXM748340; chebi:146218), C20H15O9, charge -1, SMILES CC(=O)C1=C([O-])CC2(O)CC3=CC4=CC(O)=CC(O)=C4C(O)=C3C(=O)C2(O)C1=O

The same reaction in each source database:
- Rhea 64100: 2-acetyl-3,4a,8,10,11,12a-hexahydroxy-1,4,4a,5,12,12a-hexahydrotetracene-1,12-dione + S-adenosyl-L-methionine = TAN-1612 + S-adenosyl-L-homocysteine + H(+)
